# AP-2 adaptor complex
Organism: Saccharomyces cerevisiae S288C
Source: CYC2008 curated catalogue

Subunits:
- APL1
- APL3
- APM4
- APS2

Method: Affinity Capture-Western
References: PMID 10564262